Organism: Arabidopsis thaliana (Mouse-ear cress)

Member: L-tryptophan--pyruvate aminotransferase 1, gene TAA1 (At1g70560), UniProt Q9S7N2, EC 2.6.1.27, 2.6.1.99
  L-tryptophan + 2-oxoglutarate = indole-3-pyruvate + L-glutamate [RHEA:14093] PMID:22025724
  L-tryptophan + pyruvate = indole-3-pyruvate + L-alanine [RHEA:27586] PMID:22025724
  Cofactors: pyridoxal 5'-phosphate
  Regulation: Inhibited by L-kynurenine.
  Location: Cytoplasm
Member: Tryptophan aminotransferase-related protein 1, gene TAR1 (At1g23320), UniProt Q9LR29, EC 2.6.1.27, 2.6.1.99
  L-tryptophan + 2-oxoglutarate = indole-3-pyruvate + L-glutamate [RHEA:14093]
  L-tryptophan + pyruvate = indole-3-pyruvate + L-alanine [RHEA:27586]
  Cofactors: pyridoxal 5'-phosphate
  Regulation: Inhibited by L-kynurenine.
  Location: Cytoplasm
  Function: Probably involved in auxin production. TAA1, TAR1 and TAR2 are required for proper embryo patterning.
Member: Tryptophan aminotransferase-related protein 2, gene TAR2 (At4g24670), UniProt Q94A02, EC 2.6.1.27, 2.6.1.99
  L-tryptophan + 2-oxoglutarate = indole-3-pyruvate + L-glutamate [RHEA:14093]
  L-tryptophan + pyruvate = indole-3-pyruvate + L-alanine [RHEA:27586]
  Cofactors: pyridoxal 5'-phosphate
  Regulation: Inhibited by L-kynurenine.
  Location: Membrane; Single-pass membrane protein
  Function: Involved in auxin production. Both TAA1 and TAR2 are required for maintaining proper auxin levels in roots, while TAA1, TAR1 and TAR2 are required for proper embryo patterning. Involved in the maintenance of the root stem cell niches.
Member: Probable indole-3-pyruvate monooxygenase YUCCA1, gene YUC1 (At4g32540), UniProt Q9SZY8, EC 1.14.13.168
  indole-3-pyruvate + NADPH + O2 + H(+) = (indol-3-yl)acetate + CO2 + NADP(+) + H2O [RHEA:34331]
  Cofactors: FAD
Member: Probable indole-3-pyruvate monooxygenase YUCCA10, gene YUC10 (At1g48910), UniProt Q9FVQ0, EC 1.14.13.168
  indole-3-pyruvate + NADPH + O2 + H(+) = (indol-3-yl)acetate + CO2 + NADP(+) + H2O [RHEA:34331]
  Cofactors: FAD
Member: Probable indole-3-pyruvate monooxygenase YUCCA11, gene YUC11 (At1g21430), UniProt Q9LPL3, EC 1.14.13.168
  indole-3-pyruvate + NADPH + O2 + H(+) = (indol-3-yl)acetate + CO2 + NADP(+) + H2O [RHEA:34331]
  Cofactors: FAD
Member: Indole-3-pyruvate monooxygenase YUCCA2, gene YUC2 (At4g13260), UniProt Q9SVQ1, EC 1.14.13.168
  indole-3-pyruvate + NADPH + O2 + H(+) = (indol-3-yl)acetate + CO2 + NADP(+) + H2O [RHEA:34331] PMID:22025724
  Cofactors: FAD
Member: Probable indole-3-pyruvate monooxygenase YUCCA3, gene YUC3 (At1g04610), UniProt O23024, EC 1.14.13.168
  indole-3-pyruvate + NADPH + O2 + H(+) = (indol-3-yl)acetate + CO2 + NADP(+) + H2O [RHEA:34331]
  Cofactors: FAD
Member: Probable indole-3-pyruvate monooxygenase YUCCA4, gene YUC4 (At5g11320), UniProt Q9LFM5, EC 1.14.13.168
  indole-3-pyruvate + NADPH + O2 + H(+) = (indol-3-yl)acetate + CO2 + NADP(+) + H2O [RHEA:34331] PMID:22233288
  Cofactors: FAD
  Location: [Isoform 1]: Cytoplasm. [Isoform 2]: Endoplasmic reticulum membrane; Single-pass membrane protein; Cytoplasmic side
Member: Probable indole-3-pyruvate monooxygenase YUCCA5, gene YUC5 (At5g43890), UniProt Q9LKC0, EC 1.14.13.168
  indole-3-pyruvate + NADPH + O2 + H(+) = (indol-3-yl)acetate + CO2 + NADP(+) + H2O [RHEA:34331]
  Cofactors: FAD
  Function: Involved in auxin biosynthesis. Belongs to the set of redundant YUCCA genes probably responsible for auxin biosynthesis in roots.
Member: Indole-3-pyruvate monooxygenase YUCCA6, gene YUC6 (At5g25620), UniProt Q8VZ59, EC 1.14.13.168
  indole-3-pyruvate + NADPH + O2 + H(+) = (indol-3-yl)acetate + CO2 + NADP(+) + H2O [RHEA:34331] PMID:17885085, PMID:23188833
  Cofactors: FAD
  Location: Cytoplasm
Member: Probable indole-3-pyruvate monooxygenase YUCCA7, gene YUC7 (At2g33230), UniProt O49312, EC 1.14.13.168
  indole-3-pyruvate + NADPH + O2 + H(+) = (indol-3-yl)acetate + CO2 + NADP(+) + H2O [RHEA:34331]
  Cofactors: FAD
  Function: Involved in auxin biosynthesis. Belongs to the set of redundant YUCCA genes probably responsible for auxin biosynthesis in roots.
Member: Probable indole-3-pyruvate monooxygenase YUCCA8, gene YUC8 (At4g28720), UniProt Q9SVU0, EC 1.14.13.168
  indole-3-pyruvate + NADPH + O2 + H(+) = (indol-3-yl)acetate + CO2 + NADP(+) + H2O [RHEA:34331]
  Cofactors: FAD
  Function: Involved in auxin biosynthesis. Belongs to the set of redundant YUCCA genes probably responsible for auxin biosynthesis in roots.
Member: Probable indole-3-pyruvate monooxygenase YUCCA9, gene YUC9 (At1g04180), UniProt O64489, EC 1.14.13.168
  indole-3-pyruvate + NADPH + O2 + H(+) = (indol-3-yl)acetate + CO2 + NADP(+) + H2O [RHEA:34331]
  Cofactors: FAD
  Function: Involved in auxin biosynthesis. Belongs to the set of redundant YUCCA genes probably responsible for auxin biosynthesis in roots.

Pathway: auxin biosynthesis (plant hormone metabolism) in Arabidopsis thaliana (Mouse-ear cress).
